DGKK (Homo sapiens): relations recorded in HumanCyc
Pathway Commons derived these pairs by rule from the database's reactions. Any PMIDs belong to those reactions, and may not test the pair.

DGKK catalyses a step that follows the step catalysed by CEL; LIPC; LIPE [PMID 8812477]; LIPF; LIPG; LPL; PLCB1 [PMID 1333955, 1374290, 1376928, 1599430, 1644792, 1705565 and 24 more]; PLCB2 [PMID 1333955, 1374290, 1376928, 1599430, 1644792, 1705565 and 24 more]; PLCB3 [PMID 1333955, 1374290, 1376928, 1599430, 1644792, 1705565 and 24 more]; PLCB4 [PMID 1333955, 1644792, 2175712, 2550068, 2841328, 7890667 and 16 more]; PLCD1 [PMID 1333955, 1644792, 2175712, 2550068, 2841328, 7890667 and 17 more]; PLCD3 [PMID 1333955, 1644792, 2175712, 2550068, 2841328, 7890667 and 16 more]; PLCD4; PLCE1 [PMID 1333955, 1644792, 2175712, 2550068, 2841328, 7890667 and 16 more]; PLCG1 [PMID 1333955, 1644792, 2175712, 2550068, 2841328, 7890667 and 16 more]; PLCG2 [PMID 1333955, 1374290, 1376928, 1599430, 1644792, 1705565 and 25 more]; PLCH1 [PMID 1333955, 1644792, 2175712, 2550068, 2841328, 7890667 and 16 more]; PLCH2 [PMID 1333955, 1644792, 2175712, 2550068, 2841328, 7890667 and 16 more]; PLCZ1 [PMID 1333955, 1644792, 2175712, 2550068, 2841328, 7890667 and 16 more]; PNLIP [PMID 10769148]; PNLIPRP2; PNLIPRP3; PNPLA2; PNPLA3; PNPLA4.
DGKK catalyses a step that follows the step catalysed by SAMD8; SGMS1 [PMID 17449912]; SGMS2 [PMID 2175712, 4339164, 4817756, 8626548, 11080611, 14685263 and 5 more].
DGKK catalyses a step that precedes the step catalysed by CDS1 [PMID 9115637]; CDS2 [PMID 9889000]; PCNA [PMID 9889000]; PROKR2 [PMID 9889000]; TMEM230 [PMID 9889000].
DGKK controls consumption of 1,2-diacyl-sn-glycerol [PMID 2175712, 8626548, 11080611, 18062770].
DGKK controls production of 1,2-diacyl-sn-glycerol 3-phosphate [PMID 2175712, 8626548, 11080611, 18062770].